# thymine dioxygenase
EC 1.14.11.6
Class: Oxidoreductases > Acting on paired donors, with incorporation or reduction of molecular oxygen > With 2-oxoglutarate as one donor, and incorporation of one atom of oxygen into each donor
Systematic name: thymine,2-oxoglutarate:oxygen oxidoreductase (7-hydroxylating)
Also called: thymine 7-hydroxylase; 5-hydroxy-methyluracil dioxygenase; 5-hydroxymethyluracil oxygenase

## Reaction
* thymine + 2-oxoglutarate + O2 = 5-hydroxymethyluracil + succinate + CO2

## Reactions in KEGG
* 5-Hydroxymethyluracil + 2-Oxoglutarate + Oxygen <=> Uracil 5-carbaldehyde + Succinate + CO2 + H2O (R08610)
* Uracil 5-carbaldehyde + 2-Oxoglutarate + Oxygen <=> Uracil 5-carboxylate + Succinate + CO2 (R08611)
* Thymine + 2-Oxoglutarate + Oxygen <=> 5-Hydroxymethyluracil + Succinate + CO2 (R01412)

## Substrates
* thymine; 2-oxoglutarate; O2

## Products
* 5-hydroxymethyluracil; succinate; CO2

## Comment
* Requires Fe2+ and ascorbate. Also acts on 5-hydroxymethyluracil to oxidize its -CH2OH group first to -CHO and then to -COOH.

## Orthologs
* thymine dioxygenase / DNA helicase (JBP2, K22407)
* thymine dioxygenase (JBP1, K22406)

## History
* EC 1.14.11.6 created 1972, modified 1976 (EC 1.14.11.5 created 1972, incorporated 1976)

## References
* Bankel L et al. Oxygenases involved in thymine and thymidine metabolism in Neurospora crassa. FEBS Lett 21:135-138 (1972) PMID:11946494
* Liu CK et al. Catalysis of three sequential dioxygenase reactions by thymine 7-hydroxylase. Arch Biochem Biophys 159:180-7 (1973) PMID:4274083
* Warn-Cramer BJ et al. Markedly different ascorbate dependencies of the sequential alpha-ketoglutarate dioxygenase reactions catalyzed by an essentially homogeneous thymine 7-hydroxylase from Rhodotorula glutinis. J Biol Chem 258:10551-7 (1983) PMID:6684117
